Tagln: innate immunity interactions
Curated in InnateDB. Organism: Mus musculus.

Tagln interacts with Smad3 (transcriptional regulation; Tagln dna). chromatin immunoprecipitation assay, fibroblast, embryonic fibroblast cell line, PMID 16224064